Text mining of the figure suggests these Homo sapiens genes: CDKL1, CDK2, CDK13, CDK8, CDK9, CDK19, CDK1, CDK3, CDK17, CDK4, CDK10, CDK6, CDK14, CDK7, CDK18, CDK20, CDK11B, CDKL4, CDK11A, CDK5, IK, CDK12, CDKL5, CDKL2, CDK16, CDKL3, CDK15

Caption: A representation of a typical eukaryotic cell division cycle. The four major phases of the cell division cycle, G1 (gap) phase, S (synthesis) phase, G2 and M (mitosis) phases, are shown. Different cyclins and CDKs function during specific cell cycle phases to drive phase-specific events. Highlighted in the figure are the key processes of the secretory pathway that are inhibited during M phase (see text for details).
Paper: Multi-step down-regulation of the secretory pathway in mitosis: A fresh perspective on protein trafficking. Foong May Yeong. Bioessays. 2013 May;35(5):462-471. PMC3654163, F2
Pathway figure: A typical eukaryotic cell division cycle
